Fibroblast growth factor receptor 3 (gene FGFR3, UniProt P22607, HMDBP01362, locus 4p16.3); also called CD333 antigen, FGFR-3

Organism: Homo sapiens
Type: enzyme
EC: 2.7.10.1
Location: Membrane; Single-pass type I membrane protein
General function: Involved in protein kinase activity
Specific function: Receptor for acidic and basic fibroblast growth factors. Preferentially binds FGF1
Domains: Pkinase_Tyr (PF07714), I-set (PF07679), ig (PF00047)

Associated metabolites
Adenosine triphosphate; ADP; Diacylglycerol

Gene Ontology
Component: integral to membrane; intrinsic to membrane; membrane part; cell part
Function: catalytic activity; fibroblast growth factor receptor activity; transmembrane receptor protein tyrosine kinase activity; protein tyrosine kinase activity; protein kinase activity; adenyl ribonucleotide binding; nucleoside binding; kinase activity; purine nucleoside binding; transferase activity, transferring phosphorus-containing groups; transferase activity; adenyl nucleotide binding; atp binding; protein binding; binding
Process: phosphorylation; regulation of cell proliferation; transmembrane receptor protein tyrosine kinase signaling pathway; enzyme linked receptor protein signaling pathway; positive regulation of cell proliferation; metabolic process; fibroblast growth factor receptor signaling pathway; protein amino acid phosphorylation; biological regulation; cell surface receptor linked signaling pathway; signaling pathway; signaling; phosphate metabolic process; phosphorus metabolic process; regulation of cellular process; cellular metabolic process; regulation of biological process

References
PMID 17344846, PMID 2247464, PMID 16501574, PMID 1847508, PMID 11703096, PMID 1664411, PMID 7923141, PMID 7495869, PMID 14732692, PMID 8078586, PMID 7847369, PMID 7758520, PMID 8589699, PMID 7773297, PMID 7670477, PMID 7493034, PMID 8599935, PMID 8845844, PMID 9042914, PMID 9207791, PMID 9790257, PMID 10215410, PMID 9452043, PMID 10671061, PMID 9525367, PMID 10360402, PMID 9950359, PMID 10471491, PMID 11055896, PMID 10777366, PMID 11746040, PMID 11529856, PMID 11325814, PMID 11314002, PMID 12707965, PMID 15772091, PMID 17033969, PMID 16841094, PMID 17935505